Transport, outer membrane in Cereibacter sphaeroides
Subsystem of Imam2013 - Metabolic network in Rhodobacter sphaeroides (iRsp1140) (BioModels MODEL1304240000), a genome-scale metabolic model of Cereibacter sphaeroides. It holds 232 reactions and 2 genes.

1. arginine transport via diffusion (RXN0953)
   L-Arginine [extracellular] ⇌ L-Arginine [periplasm]
   Genes: RSP_0842

2. histidine transport via diffusion (RXN0954)
   L-Histidine [extracellular] ⇌ L-Histidine [periplasm]
   Genes: RSP_0842

3. lysine transport via diffusion (RXN0955)
   L-Lysine [extracellular] ⇌ L-Lysine [periplasm]
   Genes: RSP_0842

4. cysteine transport via diffusion (RXN0956)
   L-Cysteine [extracellular] ⇌ L-Cysteine [periplasm]
   Genes: RSP_0842

5. glutamine transport via diffusion (RXN0957)
   L-Glutamine [extracellular] ⇌ L-Glutamine [periplasm]
   Genes: RSP_0842

6. L-leucine transport via diffusion (RXN0958)
   L-Leucine [extracellular] ⇌ L-Leucine [periplasm]
   Genes: RSP_0842

7. L-isoleucine transport via diffusion (RXN0959)
   L-Isoleucine [extracellular] ⇌ L-Isoleucine [periplasm]
   Genes: RSP_0842

8. L-valine transport via diffusion (RXN0960)
   L-Valine [extracellular] ⇌ L-Valine [periplasm]
   Genes: RSP_0842

9. L-methionine transport via diffusion (RXN0961)
   L-Methionine [extracellular] ⇌ L-Methionine [periplasm]
   Genes: RSP_0842

10. D-Alanyl-D-alanine transport via diffusion (RXN0963)
   D-Alanyl-D-alanine [extracellular] ⇌ D-Alanyl-D-alanine [periplasm]
   Genes: RSP_0842

11. oligopeptide (tetrapeptide) transport via diffusion (RXN0964)
   L-alanine-D-glutamate-meso-2,6-diaminoheptanedioate-D-alanine [extracellular] ⇌ L-alanine-D-glutamate-meso-2,6-diaminoheptanedioate-D-alanine [periplasm]
   Genes: RSP_0842

12. glutathione transport via diffusion (RXN0965)
   Glutathione [extracellular] ⇌ Glutathione [periplasm]
   Genes: RSP_0842

13. Glutathione disulfide transport via diffusion (RXN0966)
   Glutathionedisulfide [extracellular] ⇌ Glutathionedisulfide [periplasm]
   Genes: RSP_0842

14. cobalamin transport via diffusion (RXN0967)
   Cobamidecoenzyme [extracellular] ⇌ Cobamidecoenzyme [periplasm]
   Genes: RSP_0842

15. Cu2+ transport via diffusion (RXN0968)
   Cu2+ [extracellular] ⇌ Cu2+ [periplasm]
   Genes: RSP_0842

16. zinc transport via diffusion (RXN0969)
   Zinc [extracellular] ⇌ Zinc [periplasm]
   Genes: RSP_0842

17. Mn+2 transport via diffusion (RXN0970)
   Mn2 [extracellular] ⇌ Mn2 [periplasm]
   Genes: RSP_0842

18. Fe+2 transport via diffusion (RXN0971)
   Fe2 [extracellular] ⇌ Fe2 [periplasm]
   Genes: RSP_0842

19. Co2+ transport via diffusion (RXN0972)
   Co2 [extracellular] ⇌ Co2 [periplasm]
   Genes: RSP_0842

20. heme transport via diffusion (RXN0973)
   Heme [extracellular] ⇌ Heme [periplasm]
   Genes: RSP_0842

21. thiosulfate transport via diffusion (RXN0974)
   Thiosulfate [extracellular] ⇌ thiosulfate [periplasm]
   Genes: RSP_0842

22. sulfate transport via diffusion (RXN0975)
   sulfate [extracellular] ⇌ sulfate [periplasm]
   Genes: RSP_0842

23. molybdate transport via diffusion (RXN0976)
   Molybdate [extracellular] ⇌ Molybdate [periplasm]
   Genes: RSP_0842

24. thiamine transport via diffusion (RXN0977)
   thiamine [extracellular] ⇌ thiamine [periplasm]
   Genes: RSP_0842

25. putrescine transport via diffusion (RXN0978)
   putrescine [extracellular] ⇌ putrescine [periplasm]
   Genes: RSP_0842

26. spermidine transport via diffusion (RXN0979)
   spermidine [extracellular] ⇌ spermidine [periplasm]
   Genes: RSP_0842

27. Fe3+ transport via diffusion (RXN0980)
   Fe3 [extracellular] ⇌ Fe3 [periplasm]
   Genes: RSP_0842

28. glycine betaine transport via diffusion (RXN0981)
   betaine [extracellular] ⇌ betaine [periplasm]
   Genes: RSP_0842

29. proline transport via diffusion (RXN0982)
   L-proline [extracellular] ⇌ L-proline [periplasm]
   Genes: RSP_0842

30. choline transport via diffusion (RXN0983)
   choline [extracellular] ⇌ choline [periplasm]
   Genes: RSP_0842

31. glycerol-3-phosphate transport via diffusion (RXN0986)
   glycerol-3-phosphate [extracellular] ⇌ glycerol-3-phosphate [periplasm]
   Genes: RSP_0842

32. sorbitol transport via diffusion (RXN0987)
   D-Sorbitol [extracellular] ⇌ D-Sorbitol [periplasm]
   Genes: RSP_0842

33. Mannitol transport via diffusion (RXN0988)
   Mannitol [extracellular] ⇌ Mannitol [periplasm]
   Genes: RSP_0842

34. glycerol transport via diffusion (RXN0991)
   Glycerol [extracellular] ⇌ Glycerol [periplasm]
   Genes: RSP_0842

35. D-ribose transport via diffusion (RXN0992)
   D-Ribose [extracellular] ⇌ D-Ribose [periplasm]
   Genes: RSP_0842

36. D-xylose transport via diffusion (RXN0993)
   D-Xylose [extracellular] ⇌ D-Xylose [periplasm]
   Genes: RSP_0842

37. D-fructose transport via diffusion (RXN0994)
   D-Fructose [extracellular] ⇌ D-Fructose [periplasm]
   Genes: RSP_0842

38. phosphate transport via diffusion (RXN0995)
   Orthophosphate [extracellular] ⇌ Orthophosphate [periplasm]
   Genes: RSP_0842

39. L-glutamate transport via diffusion (RXN0996)
   L-Glutamate [extracellular] ⇌ L-Glutamate [periplasm]
   Genes: RSP_0842

40. L-aspartate transport via diffusion (RXN0997)
   L-Aspartate [extracellular] ⇌ L-Aspartate [periplasm]
   Genes: RSP_0842

41. L-asparagine transport via diffusion (RXN0998)
   L-Asparagine [extracellular] ⇌ L-Asparagine [periplasm]
   Genes: RSP_0842

42. H2O transport via diffusion (RXN0999)
   H2O [extracellular] ⇌ H2O [periplasm]
   Genes: RSP_0842

43. Ammonia transport via diffusion (RXN1000)
   NH3 [extracellular] ⇌ NH3 [periplasm]
   Genes: RSP_0842

44. Sodium transport via diffusion (RXN1001)
   Sodium [extracellular] ⇌ Sodium [periplasm]
   Genes: RSP_0842

45. Calcium transport via diffusion (RXN1002)
   Calcium [extracellular] ⇌ Calcium [periplasm]
   Genes: RSP_0842

46. CO2 transport via diffusion (RXN1003)
   CO2 [extracellular] ⇌ CO2 [periplasm]
   Genes: RSP_0842

47. O2 transport via diffusion (RXN1004)
   Oxygen [extracellular] ⇌ Oxygen [periplasm]
   Genes: RSP_0842

48. Succinate transport via diffusion (RXN1005)
   Succinate [extracellular] ⇌ Succinate [periplasm]
   Genes: RSP_0842

49. Malate transport via diffusion (RXN1006)
   (S)-Malate [extracellular] ⇌ (S)-Malate [periplasm]
   Genes: RSP_0842

50. Fumarate transport via diffusion (RXN1007)
   Fumarate [extracellular] ⇌ Fumarate [periplasm]
   Genes: RSP_0842

51. Pyruvate transport via diffusion (RXN1008)
   Pyruvate [extracellular] ⇌ Pyruvate [periplasm]
   Genes: RSP_0842

52. 2-Oxobutanoate transport via diffusion (RXN1009)
   2-Oxobutanoate [extracellular] ⇌ 2-Oxobutanoate [periplasm]
   Genes: RSP_0842

53. 2-Oxopentanoic acid transport via diffusion (RXN1010)
   2-Oxopentanoicacid [extracellular] ⇌ 2-Oxopentanoicacid [periplasm]
   Genes: RSP_0842

54. 3'-UMP transport via diffusion (RXN1012)
   3'-UMP [extracellular] ⇌ 3'-UMP [periplasm]
   Genes: RSP_0842

55. 3'-GMP transport via diffusion (RXN1013)
   3'-GMP [extracellular] ⇌ 3'-GMP [periplasm]
   Genes: RSP_0842

56. 3'-CMP transport via diffusion (RXN1014)
   3'-CMP [extracellular] ⇌ 3'-CMP [periplasm]
   Genes: RSP_0842

57. D-Alanine transport via diffusion (RXN1015)
   D-Alanine [extracellular] ⇌ D-Alanine [periplasm]
   Genes: RSP_0842

58. L-Alanine transport via diffusion (RXN1016)
   L-Alanine [extracellular] ⇌ L-Alanine [periplasm]
   Genes: RSP_0842

59. L-Glycine transport via diffusion (RXN1017)
   Glycine [extracellular] ⇌ Glycine [periplasm]
   Genes: RSP_0842

60. Mannose transport via diffusion (RXN1019)
   D-Mannose [extracellular] ⇌ D-Mannose [periplasm]
   Genes: RSP_0842

61. Nickel transport via diffusion (RXN1092)
   Nickel [extracellular] ⇌ Nickel [periplasm]
   Genes: RSP_0842

62. Glucose transport via diffusion (RXN1102)
   D-Glucose [extracellular] ⇌ D-Glucose [periplasm]
   Genes: RSP_0842

63. Acetate transport via diffusion (RXN1105)
   Acetate [extracellular] ⇌ Acetate [periplasm]
   Genes: RSP_0842

64. L-phenylalanine transport via diffusion (RXN1108)
   L-Phenylalanine [extracellular] ⇌ L-Phenylalanine [periplasm]
   Genes: RSP_0842

65. L-Tryptophan transport via diffusion (RXN1111)
   L-Tryptophan [extracellular] ⇌ L-Tryptophan [periplasm]
   Genes: RSP_0842

66. L-Serine transport via diffusion (RXN1114)
   L-Serine [extracellular] ⇌ L-Serine [periplasm]
   Genes: RSP_0842

67. Glyoxylate transport via diffusion (RXN1120)
   Glyoxylate [extracellular] ⇌ Glyoxylate [periplasm]
   Genes: RSP_0842

68. Formate transport via diffusion (RXN1123)
   Formate [extracellular] ⇌ Formate [periplasm]
   Genes: RSP_0842

69. Formaldehyde transport via diffusion (RXN1126)
   Formaldehyde [extracellular] ⇌ Formaldehyde [periplasm]
   Genes: RSP_0842

70. Urea transport via diffusion (RXN1135)
   Urea [extracellular] ⇌ Urea [periplasm]
   Genes: RSP_0842

71. Beta-Alanine transport via diffusion (RXN1138)
   beta-Alanine [extracellular] ⇌ beta-Alanine [periplasm]
   Genes: RSP_0842

72. Uracil transport via diffusion (RXN1141)
   Uracil [extracellular] ⇌ Uracil [periplasm]
   Genes: RSP_0842

73. Cytosine transport via diffusion (RXN1144)
   Cytosine [extracellular] ⇌ Cytosine [periplasm]
   Genes: RSP_0842

74. Benzoate transport via diffusion (RXN1147)
   Benzoate [extracellular] ⇌ Benzoate [periplasm]
   Genes: RSP_0842

75. (R)-Lactate transport via diffusion (RXN1150)
   (R)-Lactate [extracellular] ⇌ (R)-Lactate [periplasm]
   Genes: RSP_0842

76. (S)-Lactate transport via diffusion (RXN1153)
   (S)-Lactate [extracellular] ⇌ (S)-Lactate [periplasm]
   Genes: RSP_0842

77. (R)-Malate transport via diffusion (RXN1156)
   (R)-Malate [extracellular] ⇌ (R)-Malate [periplasm]
   Genes: RSP_0842

78. Magnesium transport via diffusion (RXN1159)
   Magnesium [extracellular] ⇌ Magnesium [periplasm]
   Genes: RSP_0842

79. Gluconate transport via diffusion (RXN1162)
   D-Gluconicacid [extracellular] ⇌ D-Gluconicacid [periplasm]
   Genes: RSP_0842

80. D-Glucuronate transport via diffusion (RXN1165)
   D-Glucuronate [extracellular] ⇌ D-Glucuronate [periplasm]
   Genes: RSP_0842

81. Potassium transport via diffusion (RXN1168)
   Potassium [extracellular] ⇌ Potassium [periplasm]
   Genes: RSP_0842

82. Adenine transport via diffusion (RXN1171)
   Adenine [extracellular] ⇌ Adenine [periplasm]
   Genes: RSP_0842

83. Thymine transport via diffusion (RXN1177)
   Thymine [extracellular] ⇌ Thymine [periplasm]
   Genes: RSP_0842

84. Guanine transport via diffusion (RXN1180)
   Guanine [extracellular] ⇌ Guanine [periplasm]
   Genes: RSP_0842

85. Riboflavin transport via diffusion (RXN1183)
   Riboflavin [extracellular] ⇌ Riboflavin [periplasm]
   Genes: RSP_0842

86. Hypoxanthine transport via diffusion (RXN1186)
   Hypoxanthine [extracellular] ⇌ Hypoxanthine [periplasm]
   Genes: RSP_0842

87. Xanthine transport via diffusion (RXN1189)
   Xanthine [extracellular] ⇌ Xanthine [periplasm]
   Genes: RSP_0842

88. 5,6-Dihydrouracil transport via diffusion (RXN1192)
   5,6-Dihydrouracil [extracellular] ⇌ 5,6-Dihydrouracil [periplasm]
   Genes: RSP_0842

89. Cobinamide transport via diffusion (RXN1195)
   Cobinamide [extracellular] ⇌ Cobinamide [periplasm]
   Genes: RSP_0842

90. Taurine transport via diffusion (RXN1197)
   Taurine [extracellular] ⇌ Taurine [periplasm]
   Genes: RSP_0842

91. D-Glycerate transport via diffusion (RXN1200)
   D-Glycerate [extracellular] ⇌ D-Glycerate [periplasm]
   Genes: RSP_0842

92. Ethanol transport via diffusion (RXN1203)
   Ethanol [extracellular] ⇌ Ethanol [periplasm]
   Genes: RSP_0842

93. Hydrogen transport via diffusion (RXN1206)
   Hydrogen [extracellular] ⇌ Hydrogen [periplasm]
   Genes: RSP_0842

94. D-phenylalanine transport via diffusion (RXN1209)
   D-Phenylalanine [extracellular] ⇌ D-Phenylalanine [periplasm]
   Genes: RSP_0842

95. Nitrite transport via diffusion (RXN1212)
   Nitrite [extracellular] ⇌ Nitrite [periplasm]
   Genes: RSP_0842

96. Nitrate  transport via diffusion (RXN1215)
   Nitrate [extracellular] ⇌ Nitrate [periplasm]
   Genes: RSP_0842

97. Nitrogen transport via diffusion (RXN1218)
   Nitrogen [extracellular] ⇌ Nitrogen [periplasm]
   Genes: RSP_0842

98. Propanoate  transport via diffusion (RXN1221)
   Propanoate [extracellular] ⇌ Propanoate [periplasm]
   Genes: RSP_0842

99. D-Arabitol transport via diffusion (RXN1224)
   D-Arabitol [extracellular] ⇌ D-Arabitol [periplasm]
   Genes: RSP_0842

100. L-Cysteate transport via diffusion (RXN1227)
   L-Cysteate [extracellular] ⇌ L-Cysteate [periplasm]
   Genes: RSP_0842

101. D-Aspartate transport via diffusion (RXN1230)
   D-Aspartate [extracellular] ⇌ D-Aspartate [periplasm]
   Genes: RSP_0842

102. 2',3'-Cyclic AMP  transport via diffusion (RXN1233)
   2',3'-CyclicAMP [extracellular] ⇌ 2',3'-CyclicAMP [periplasm]
   Genes: RSP_0842

103. 2',3'-Cyclic UMP  transport via diffusion (RXN1239)
   2',3'-CyclicUMP [extracellular] ⇌ 2',3'-CyclicUMP [periplasm]
   Genes: RSP_0842

104. 2',3'-Cyclic GMP  transport via diffusion (RXN1242)
   2',3'-CyclicGMP [extracellular] ⇌ 2',3'-CyclicGMP [periplasm]
   Genes: RSP_0842

105. Choline phosphate transport via diffusion (RXN1251)
   Cholinephosphate [extracellular] ⇌ Cholinephosphate [periplasm]
   Genes: RSP_0842

106. Ribitol transport via diffusion (RXN1255)
   Ribitol [extracellular] ⇌ Ribitol [periplasm]
   Genes: RSP_0842

107. Glycolate  transport via diffusion (RXN1258)
   Glycolate [extracellular] ⇌ Glycolate [periplasm]
   Genes: RSP_0842

108. 2-Oxoglutarate  transport via diffusion (RXN1261)
   2-Oxoglutarate [extracellular] ⇌ 2-Oxoglutarate [periplasm]
   Genes: RSP_0842

109. 4-Hydroxy-2-oxoglutarate  transport via diffusion (RXN1264)
   4-Hydroxy-2-oxoglutarate [extracellular] ⇌ 4-Hydroxy-2-oxoglutarate [periplasm]
   Genes: RSP_0842

110. D-Altronate  transport via diffusion (RXN1267)
   D-Altronate [extracellular] ⇌ D-Altronate [periplasm]
   Genes: RSP_0842

111. Cys-Gly transport via diffusion (RXN1277)
   Cys-Gly [extracellular] ⇌ Cys-Gly [periplasm]
   Genes: RSP_0842

112. Hippurate  transport via diffusion (RXN1280)
   Hippurate [extracellular] ⇌ Hippurate [periplasm]
   Genes: RSP_0842

113. Chitobiose  transport via diffusion (RXN1283)
   Chitobiose [extracellular] ⇌ Chitobiose [periplasm]
   Genes: RSP_0842

114. D-1-Aminopropan-2-ol O-phosphate  transport via diffusion (RXN1287)
   D-1-Aminopropan-2-olO-phosphate [extracellular] ⇌ D-1-Aminopropan-2-olO-phosphate [periplasm]
   Genes: RSP_0842

115. (R)-2-Methylmalate  transport via diffusion (RXN1301)
   (R)-2-Methylmalate [extracellular] ⇌ (R)-2-Methylmalate [periplasm]
   Genes: RSP_0842

116. 3-Phospho-D-glycerate  transport via diffusion (RXN1305)
   3-Phospho-D-glycerate [extracellular] ⇌ 3-Phospho-D-glycerate [periplasm]
   Genes: RSP_0842

117. Hydrogen sulfide transport via diffusion (RXN1309)
   Hydrogensulfide [extracellular] ⇌ Hydrogensulfide [periplasm]
   Genes: RSP_0842

118. Biotin transport via diffusion (RXN1327)
   Biotin [extracellular] ⇌ Biotin [periplasm]
   Genes: RSP_0842

119. Nicotinate transport via diffusion (RXN1330)
   Nicotinate [extracellular] ⇌ Nicotinate [periplasm]
   Genes: RSP_0842

120. Photon transport (RXN1332)
   Photon [extracellular] → Photon [cytosol]

121. Dimethyl sulfoxide transport via diffusion (RXN1336)
   Dimethylsulfoxide [extracellular] ⇌ Dimethylsulfoxide [periplasm]
   Genes: RSP_0842

122. Dimethyl sulfide transport via diffusion (RXN1337)
   Dimethylsulfide [extracellular] ⇌ Dimethylsulfide [periplasm]
   Genes: RSP_0842

123. Methanol  transport via diffusion (RXN1360)
   Methanol [extracellular] ⇌ Methanol [periplasm]
   Genes: RSP_0842

124. 5'-Methylthioadenosine  transport via diffusion (RXN1363)
   5'-Methylthioadenosine [extracellular] ⇌ 5'-Methylthioadenosine [periplasm]
   Genes: RSP_0842

125. Glycolaldehyde  transport via diffusion (RXN1366)
   Glycolaldehyde [extracellular] ⇌ Glycolaldehyde [periplasm]
   Genes: RSP_0842

126. Methanethiol  transport via diffusion (RXN1369)
   Methanethiol [extracellular] ⇌ Methanethiol [periplasm]
   Genes: RSP_0842

127. meso-Tartaric acid  transport via diffusion (RXN1372)
   meso-Tartaricacid [extracellular] ⇌ meso-Tartaricacid [periplasm]
   Genes: RSP_0842

128. 4-Coumarate  transport via diffusion (RXN1375)
   4-Coumarate [extracellular] ⇌ 4-Coumarate [periplasm]
   Genes: RSP_0842

129. Selenide  transport via diffusion (RXN1378)
   Selenide [extracellular] ⇌ Selenide [periplasm]
   Genes: RSP_0842

130. 5-Methylcytosine  transport via diffusion (RXN1381)
   5-Methylcytosine [extracellular] ⇌ 5-Methylcytosine [periplasm]
   Genes: RSP_0842

131. Aminoacetaldehyde  transport via diffusion (RXN1384)
   Aminoacetaldehyde [extracellular] ⇌ Aminoacetaldehyde [periplasm]
   Genes: RSP_0842

132. Ethanolamine  transport via diffusion (RXN1387)
   Ethanolamine [extracellular] ⇌ Ethanolamine [periplasm]
   Genes: RSP_0842

133. Dethiobiotin transport via diffusion (RXN1390)
   Dethiobiotin [extracellular] ⇌ Dethiobiotin [periplasm]
   Genes: RSP_0842

134. 5'-Deoxyadenosine  transport via diffusion (RXN1394)
   5'-Deoxyadenosine [extracellular] ⇌ 5'-Deoxyadenosine [periplasm]
   Genes: RSP_0842

135. 3-Sulfopyruvate  transport via diffusion (RXN1412)
   3-Sulfopyruvate [extracellular] ⇌ 3-Sulfopyruvate [periplasm]
   Genes: RSP_0842

136. 4-Aminobutyraldehyde  transport via diffusion (RXN1418)
   4-Aminobutyraldehyde [extracellular] ⇌ 4-Aminobutyraldehyde [periplasm]
   Genes: RSP_0842

137. D-Proline transport via diffusion (RXN1421)
   D-Proline [extracellular] ⇌ D-Proline [periplasm]
   Genes: RSP_0842

138. H+ transport via diffusion (RXN1440)
   H [extracellular] ⇌ H [periplasm]
   Genes: RSP_0842

139. Sulfite  transport via diffusion (RXN1448)
   Sulfite [extracellular] ⇌ Sulfite [periplasm]
   Genes: RSP_0842

140. 2-Hydroxybutanoic acid transport via diffusion (RXN1620)
   2-Hydroxybutanoic acid [extracellular] ⇌ 2-Hydroxybutanoic acid [periplasm]
   Genes: RSP_0842

141. 2-Methylmaleate transport via diffusion (RXN1621)
   2-Methylmaleate [extracellular] ⇌ 2-Methylmaleate [periplasm]
   Genes: RSP_0842

142. (S,S)-Tartaric acid transport via diffusion (RXN1622)
   (S,S)-Tartaric acid [extracellular] ⇌ (S,S)-Tartaric acid [periplasm]
   Genes: RSP_0842

143. 3-Oxalomalate transport via diffusion (RXN1623)
   3-Oxalomalate [extracellular] ⇌ 3-Oxalomalate [periplasm]
   Genes: RSP_0842

144. Palatinose transport via diffusion (RXN1624)
   Palatinose [extracellular] ⇌ Palatinose [periplasm]
   Genes: RSP_0842

145. (R,R)-Tartaric acid transport via diffusion (RXN1625)
   (R,R)-Tartaric acid [extracellular] ⇌ (R,R)-Tartaric acid [periplasm]
   Genes: RSP_0842

146. (S)-2-Methylmalate transport via diffusion (RXN1626)
   Citramalate [extracellular] ⇌ Citramalate [periplasm]
   Genes: RSP_0842

147. Dextrin transport via diffusion (RXN1627)
   Dextrin [extracellular] ⇌ Dextrin [periplasm]
   Genes: RSP_0842

148. 4-Hydroxyphenylacetate transport via diffusion (RXN1628)
   4-Hydroxyphenylacetate [extracellular] ⇌ 4-Hydroxyphenylacetate [periplasm]
   Genes: RSP_0842

149. Tyramine transport via diffusion (RXN1629)
   Tyramine [extracellular] ⇌ Tyramine [periplasm]
   Genes: RSP_0842

150. Acetoin transport via diffusion (RXN1630)
   Acetoin [extracellular] ⇌ Acetoin [periplasm]
   Genes: RSP_0842

151. 5-Aminopentanoate transport via diffusion (RXN1631)
   5-Aminopentanoate [extracellular] ⇌ 5-Aminopentanoate [periplasm]
   Genes: RSP_0842

152. Malonate transport via diffusion (RXN1632)
   Malonate [extracellular] ⇌ Malonate [periplasm]
   Genes: RSP_0842

153. 4-Aminobutanoate transport via diffusion (RXN1633)
   4-Aminobutanoate [extracellular] ⇌ 4-Aminobutanoate [periplasm]
   Genes: RSP_0842

154. D-Galacturonate transport via diffusion (RXN1634)
   D-Galacturonate [extracellular] ⇌ D-Galacturonate [periplasm]
   Genes: RSP_0842

155. Uridine transport via diffusion (RXN1635)
   Uridine [extracellular] ⇌ Uridine [periplasm]
   Genes: RSP_0842

156. Inosine transport via diffusion (RXN1636)
   Inosine [extracellular] ⇌ Inosine [periplasm]
   Genes: RSP_0842

157. Thymidine transport via diffusion (RXN1637)
   Thymidine [extracellular] ⇌ Thymidine [periplasm]
   Genes: RSP_0842

158. Butanoic acid transport via diffusion (RXN1638)
   Butanoic acid [extracellular] ⇌ Butanoic acid [periplasm]
   Genes: RSP_0842

159. Acetoacetate transport via diffusion (RXN1639)
   Acetoacetate [extracellular] ⇌ Acetoacetate [periplasm]
   Genes: RSP_0842

160. ?-Hydroxy Butyric Acid transport via diffusion (RXN1640)
   β-Hydroxy Butyric Acid [extracellular] ⇌ β-Hydroxy Butyric Acid [periplasm]
   Genes: RSP_0842

161. 5-Dehydro-D-gluconate transport via diffusion (RXN1641)
   5-Dehydro-D-gluconate [extracellular] ⇌ 5-Dehydro-D-gluconate [periplasm]
   Genes: RSP_0842

162. D-Galactonolactone transport via diffusion (RXN1642)
   D-Galactonolactone [extracellular] ⇌ D-Galactonolactone [periplasm]
   Genes: RSP_0842

163. Glycyl-L-Proline transport via diffusion (RXN1643)
   Glycyl-L-Proline [extracellular] ⇌ Glycyl-L-Proline [periplasm]
   Genes: RSP_0842

164. L-Alanyl-Glycine transport via diffusion (RXN1644)
   L-Alanyl-Glycine [extracellular] ⇌ L-Alanyl-Glycine [periplasm]
   Genes: RSP_0842

165. Glycyl-L-Aspartic Acid transport via diffusion (RXN1645)
   Glycyl-L-Aspartic Acid [extracellular] ⇌ Glycyl-L-Aspartic Acid [periplasm]
   Genes: RSP_0842

166. Succinamic Acid transport via diffusion (RXN1646)
   Succinamic Acid [extracellular] ⇌ Succinamic Acid [periplasm]
   Genes: RSP_0842

167. L-Alaninamide transport via diffusion (RXN1647)
   L-Alaninamide [extracellular] ⇌ L-Alaninamide [periplasm]
   Genes: RSP_0842

168. Urate transport via diffusion (RXN1648)
   Urate [extracellular] ⇌ Urate [periplasm]
   Genes: RSP_0842

169. Xanthosine transport via diffusion (RXN1649)
   Xanthosine [extracellular] ⇌ Xanthosine [periplasm]
   Genes: RSP_0842

170. Guanosine transport via diffusion (RXN1650)
   Guanosine [extracellular] ⇌ Guanosine [periplasm]
   Genes: RSP_0842

171. Cytidine transport via diffusion (RXN1651)
   Cytidine [extracellular] ⇌ Cytidine [periplasm]
   Genes: RSP_0842

172. N-Acetyl-D-glucosamine transport via diffusion (RXN1652)
   N-Acetyl-D-glucosamine [extracellular] ⇌ N-Acetyl-D-glucosamine [periplasm]
   Genes: RSP_0842

173. Agmatine transport via diffusion (RXN1653)
   Agmatine [extracellular] ⇌ Agmatine [periplasm]
   Genes: RSP_0842

174. L-Citrulline transport via diffusion (RXN1654)
   L-Citrulline [extracellular] ⇌ L-Citrulline [periplasm]
   Genes: RSP_0842

175. D-Glutamate transport via diffusion (RXN1655)
   D-Glutamate [extracellular] ⇌ D-Glutamate [periplasm]
   Genes: RSP_0842

176. L-Tyrosine transport via diffusion (RXN1656)
   L-Tyrosine [extracellular] ⇌ L-Tyrosine [periplasm]
   Genes: RSP_0842

177. Met-Ala transport via diffusion (RXN1657)
   Met-Ala [extracellular] ⇌ Met-Ala [periplasm]
   Genes: RSP_0842

178. Gly-Met transport via diffusion (RXN1658)
   Gly-Met [extracellular] ⇌ Gly-Met [periplasm]
   Genes: RSP_0842

179. Gly-Glu transport via diffusion (RXN1659)
   Gly-Glu [extracellular] ⇌ Gly-Glu [periplasm]
   Genes: RSP_0842

180. Gly-Gln transport via diffusion (RXN1660)
   Gly-Gln [extracellular] ⇌ Gly-Gln [periplasm]
   Genes: RSP_0842

181. Gly-Asn transport via diffusion (RXN1661)
   Gly-Asn [extracellular] ⇌ Gly-Asn [periplasm]
   Genes: RSP_0842

182. Ala-Thr transport via diffusion (RXN1662)
   Ala-Thr [extracellular] ⇌ Ala-Thr [periplasm]
   Genes: RSP_0842

183. Ala-Leu transport via diffusion (RXN1663)
   Ala-Leu [extracellular] ⇌ Ala-Leu [periplasm]
   Genes: RSP_0842

184. Ala-His transport via diffusion (RXN1664)
   Ala-His [extracellular] ⇌ Ala-His [periplasm]
   Genes: RSP_0842

185. Ala-Glu transport via diffusion (RXN1665)
   Ala-Glu [extracellular] ⇌ Ala-Glu [periplasm]
   Genes: RSP_0842

186. Ala-Gln transport via diffusion (RXN1666)
   Ala-Gln [extracellular] ⇌ Ala-Gln [periplasm]
   Genes: RSP_0842

187. Ala-Asp transport via diffusion (RXN1667)
   Ala-Asp [extracellular] ⇌ Ala-Asp [periplasm]
   Genes: RSP_0842

188. D-lactamide transport via diffusion (RXN1668)
   D-lactamide [extracellular] ⇌ D-lactamide [periplasm]
   Genes: RSP_0842

189. L-lactamide transport via diffusion (RXN1669)
   L-lactamide [extracellular] ⇌ L-lactamide [periplasm]
   Genes: RSP_0842

190. Allantoin transport via diffusion (RXN1670)
   Allantoin [extracellular] ⇌ Allantoin [periplasm]
   Genes: RSP_0842

191. Histamine transport via diffusion (RXN1671)
   Histamine [extracellular] ⇌ Histamine [periplasm]
   Genes: RSP_0842

192. D-Serine transport via diffusion (RXN1672)
   D-Serine [extracellular] ⇌ D-Serine [periplasm]
   Genes: RSP_0842

193. D-Lysine transport via diffusion (RXN1673)
   D-Lysine [extracellular] ⇌ D-Lysine [periplasm]
   Genes: RSP_0842

194. D-Asparagine transport via diffusion (RXN1674)
   D-Asparagine [extracellular] ⇌ D-Asparagine [periplasm]
   Genes: RSP_0842

195. Triphosphate transport via diffusion (RXN1675)
   Triphosphate [extracellular] ⇌ Triphosphate [periplasm]
   Genes: RSP_0842

196. Diphosphate transport via diffusion (RXN1676)
   Diphosphate [extracellular] ⇌ Diphosphate [periplasm]
   Genes: RSP_0842

197. Carbamoyl phosphate transport via diffusion (RXN1677)
   Carbamoyl phosphate [extracellular] ⇌ Carbamoyl phosphate [periplasm]
   Genes: RSP_0842

198. 2-Phospho-D-glycerate transport via diffusion (RXN1678)
   2-Phospho-D-glycerate [extracellular] ⇌ 2-Phospho-D-glycerate [periplasm]
   Genes: RSP_0842

199. GMP transport via diffusion (RXN1679)
   GMP [extracellular] ⇌ GMP [periplasm]
   Genes: RSP_0842

200. Phosphoenolpyruvate transport via diffusion (RXN1680)
   Phosphoenolpyruvate [extracellular] ⇌ Phosphoenolpyruvate [periplasm]
   Genes: RSP_0842

201. D-Glucose 6-phosphate transport via diffusion (RXN1681)
   D-Glucose 6-phosphate [extracellular] ⇌ D-Glucose 6-phosphate [periplasm]
   Genes: RSP_0842

202. D-Glucosamine 6-phosphate transport via diffusion (RXN1682)
   D-Glucosamine 6-phosphate [extracellular] ⇌ D-Glucosamine 6-phosphate [periplasm]
   Genes: RSP_0842

203. CMP transport via diffusion (RXN1683)
   CMP [extracellular] ⇌ CMP [periplasm]
   Genes: RSP_0842

204. D-Mannose 6-phosphate transport via diffusion (RXN1684)
   D-Mannose 6-phosphate [extracellular] ⇌ D-Mannose 6-phosphate [periplasm]
   Genes: RSP_0842

205. O-Phospho-L-serine transport via diffusion (RXN1685)
   O-Phospho-L-serine [extracellular] ⇌ O-Phospho-L-serine [periplasm]
   Genes: RSP_0842

206. UMP transport via diffusion (RXN1686)
   UMP [extracellular] ⇌ UMP [periplasm]
   Genes: RSP_0842

207. dTMP transport via diffusion (RXN1687)
   dTMP [extracellular] ⇌ dTMP [periplasm]
   Genes: RSP_0842

208. Trimetaphosphate transport via diffusion (RXN1688)
   Trimetaphosphate [extracellular] ⇌ Trimetaphosphate [periplasm]
   Genes: RSP_0842

209. Glycerol 2-phosphate transport via diffusion (RXN1689)
   Glycerol 2-phosphate [extracellular] ⇌ Glycerol 2-phosphate [periplasm]
   Genes: RSP_0842

210. 2-Phosphoglycolate transport via diffusion (RXN1690)
   2-Phosphoglycolate [extracellular] ⇌ 2-Phosphoglycolate [periplasm]
   Genes: RSP_0842

211. 6-Phospho-D-gluconate transport via diffusion (RXN1691)
   6-Phospho-D-gluconate [extracellular] ⇌ 6-Phospho-D-gluconate [periplasm]
   Genes: RSP_0842

212. 3',5'-Cyclic CMP transport via diffusion (RXN1692)
   3',5'-Cyclic CMP [extracellular] ⇌ 3',5'-Cyclic CMP [periplasm]
   Genes: RSP_0842

213. L-Arginine phosphate transport via diffusion (RXN1693)
   L-Arginine phosphate [extracellular] ⇌ L-Arginine phosphate [periplasm]
   Genes: RSP_0842

214. D-O-Phosphoserine transport via diffusion (RXN1694)
   D-O-Phosphoserine [extracellular] ⇌ D-O-Phosphoserine [periplasm]
   Genes: RSP_0842

215. Phosphotyrosine transport via diffusion (RXN1695)
   Phosphotyrosine [extracellular] ⇌ Phosphotyrosine [periplasm]
   Genes: RSP_0842

216. Phosphocreatine transport via diffusion (RXN1696)
   Phosphocreatine [extracellular] ⇌ Phosphocreatine [periplasm]
   Genes: RSP_0842

217. Ethanolamine phosphate transport via diffusion (RXN1697)
   Ethanolamine phosphate [extracellular] ⇌ Ethanolamine phosphate [periplasm]
   Genes: RSP_0842

218. Sulfur transport via diffusion (RXN1698)
   Sulfur [extracellular] ⇌ Sulfur [periplasm]
   Genes: RSP_0842

219. D-Cysteine transport via diffusion (RXN1699)
   D-Cysteine [extracellular] ⇌ D-Cysteine [periplasm]
   Genes: RSP_0842

220. Tetrathionate transport via diffusion (RXN1700)
   Tetrathionate [extracellular] ⇌ Tetrathionate [periplasm]
   Genes: RSP_0842

221. 2-Deoxy-D-glucose 6-phosphate transport via diffusion (RXN1701)
   2-Deoxy-D-glucose 6-phosphate [extracellular] ⇌ 2-Deoxy-D-glucose 6-phosphate [periplasm]
   Genes: RSP_0842

222. 2-Deoxy-D-glucose transport via diffusion (RXN1702)
   2-Deoxy-D-glucose [extracellular] ⇌ 2-Deoxy-D-glucose [periplasm]
   Genes: RSP_0842

223. Glycogen transport (RXN1703)
   Glycogen [extracellular] ⇌ Glycogen [periplasm]
   Genes: ?

224. 3-Hydroxypropanoate transport via diffusion (RXN1704)
   3-Hydroxypropanoate [extracellular] ⇌ 3-Hydroxypropanoate [periplasm]
   Genes: RSP_0842

225. Creatine transport via diffusion (RXN1781)
   Creatine [extracellular] ⇌ Creatine [periplasm]
   Genes: RSP_0842

226. Phosphonoacetate transport via diffusion (RXN1785)
   Phosphonoacetate [extracellular] ⇌ Phosphonoacetate [periplasm]
   Genes: RSP_0842

227. L-Threonine O-3-phosphate transport via diffusion (RXN1789)
   L-Threonine O-3-phosphate [extracellular] ⇌ L-Threonine O-3-phosphate [periplasm]
   Genes: RSP_0842

228. L-Cystathionine transport via diffusion (RXN1793)
   L-Cystathionine [extracellular] ⇌ L-Cystathionine [periplasm]
   Genes: RSP_0842

229. D-Methionine transport via diffusion (RXN1796)
   D-Methionine [extracellular] ⇌ D-Methionine [periplasm]
   Genes: RSP_0842

230. Hypotaurine transport via diffusion (RXN1800)
   Hypotaurine [extracellular] ⇌ Hypotaurine [periplasm]
   Genes: RSP_0842

231. D-Galactarate transport via diffusion (RXN1804)
   D-Galactarate [extracellular] ⇌ D-Galactarate [periplasm]
   Genes: RSP_0842

232. Methyl D-lactate transport via diffusion (RXN1810)
   Methyl D-lactate [extracellular] ⇌ Methyl D-lactate [periplasm]
   Genes: RSP_0842

Genes: RSP_0842, ?